A compound

Properties:
  Formula: C26H28N2O5
  Exact mass: 448.1998
  Mol weight: 448.51

This compound is Obliquine.
KEGG compound C12183

Cross-references:
  PubChem: 14329
  KNApSAcK: C00037569
  NIKKAJI: J1.833.101B
